Glycerophospholipid metabolism in Rickettsia rickettsii (strain Sheila Smith)

Class: Membrane lipid metabolism

Member: Glycerol-3-phosphate dehydrogenase [NAD(P)+], gene gpsA (A1G_03470), UniProt A8GS50, EC 1.1.1.94
  dihydroxyacetone phosphate + NADH + H(+) => sn-glycerol 3-phosphate + NAD(+) [RHEA:11092]
  dihydroxyacetone phosphate + NADPH + H(+) => sn-glycerol 3-phosphate + NADP(+) [RHEA:11096]
  Location: Cytoplasm
  Evidence for the pathway: by sequence model
